Kinetic measurements of one enzymatic reaction
Arabidopsis thaliana: Nucleotidyltransferases (EC 2.7.7), At5g18200 (Q9FK51). Source: Structure and mechanism of an ADP-glucose phosphorylase from Arabidopsis thaliana (PMID 16519510).
  forward direction; recombinant; pH 8.5, 27 °C; concentration(unknown compound) 0.025 mg/ml, specific enz. activity 1.433e-06 mol s^-1 g^-1, Km(ADP alpha-D-glucoside) 7e-06 M, concentration(ADP alpha-D-glucoside) 2e-05 M, concentration(Galactose 1-phosphate) 0.00025 M, Km(Galactose 1-phosphate) 0.002 M

Reaction: Galactose 1-phosphate + ADP alpha-D-glucoside <-> ADP + alpha-D-Glucose 1-phosphate + Galactose (SABIO-RK)
MetaNetX Reaction: MNXR172036